Uncharacterized protein McbA (mcbA, b0806, UniProt P0AAX6)

Organism: Escherichia coli K-12 MG1655
General function: colanic acid biosynthetic process
Specific function: Affects biofilm formation and mucoidy.

Gene Ontology:
Function: colanic acid biosynthetic process; periplasmic space